Organism: Bacillus cereus (strain ZK / E33L)

Member: Glycerol-3-phosphate dehydrogenase [NAD(P)+], gene gpsA (BCE33L1387), UniProt Q63DM7, EC 1.1.1.94
  dihydroxyacetone phosphate + NADH + H(+) => sn-glycerol 3-phosphate + NAD(+) [RHEA:11092]
  dihydroxyacetone phosphate + NADPH + H(+) => sn-glycerol 3-phosphate + NADP(+) [RHEA:11096]
  Location: Cytoplasm
  Evidence for the pathway: by sequence model
Member: Heptaprenylglyceryl phosphate synthase, gene pcrB (BCE33L0277), UniProt Q63GS5, EC 2.5.1.n9
  sn-glycerol 1-phosphate + all-trans-heptaprenyl diphosphate = 3-heptaprenyl-sn-glycero-1-phosphate + diphosphate [RHEA:33495]
  Cofactors: Mg(2+)
  Function: Prenyltransferase that catalyzes in vivo the transfer of the heptaprenyl moiety of heptaprenyl pyrophosphate (HepPP; 35 carbon atoms) to the C3 hydroxyl of sn-glycerol-1-phosphate (G1P), producing heptaprenylglyceryl phosphate (HepGP). This reaction is an ether-bond-formation step in the biosynthesis of archaea-type G1P-based membrane lipids found in Bacillales.
  Evidence for the pathway: by sequence model

Pathway: glycerophospholipid metabolism (membrane lipid metabolism) in Bacillus cereus (strain ZK / E33L).
